enabled by LCB1 and LCB2 Scer
GO-CAM causal activity model. Organism: Saccharomyces cerevisiae S288C.

Activities:
1. serine C-palmitoyltransferase activity, enabled by LCB1 [mutant phenotype: PMID 8058731]
   occurs in: serine palmitoyltransferase complex [PMID 8058731]
   part of: sphingolipid biosynthetic process [PMID 1556075]
2. serine C-palmitoyltransferase activity, enabled by LCB2 [mutant phenotype: PMID 8058731]
   occurs in: serine palmitoyltransferase complex [PMID 8058731]
   part of: sphingolipid biosynthetic process [PMID 1556075]

Gene products: LCB1, LCB2